GT-induced anoikis signalling
Identification of a novel anoikis signalling pathway using the fungal virulence factor gliotoxin. Florian Haun, et al. Nat Commun. 2018;9:3524. PMC6117259, F8

GT-induced anoikis signalling. FAK is recruited to focal adhesions via paxillin and is active in healthy adhesion cells. Active FAK phosphorylates p190RhoGAP. Phosphorylated p190RhoGAP stimulates the GTPase activity of RhoA. RhoA and the downstream anoikis-inducing cascade is therefore inactive (left). GT inactivates integrins, possibly by covalent binding to cysteines in the N-terminal region of α and β chains and triggers the disassembly of focal adhesions. Paxillin is degraded and FAK is inactivated, resulting in inactive p190RhoGAP. RhoA is consequently active and induces anoikis via a kinase cascade from ROCK to MKK4/MKK7 to JNK, resulting in the pro-apoptotic triple phosphorylation of Bim (right). Inhibitory integrin antibodies such as Cilengitide or FAK inhibitors such as FAK14 can induce the same anoikis signalling pathway

Text mining of the figure suggests these Homo sapiens genes: PTK2, BCL2L11, ROCK1, MAPK8, CNTNAP1, RHOA, RASA1, MAPK10, ROCK2, MAPK9
